Illustration of metabolic pathways reported to have altered gene and metabolite expression by integrated pathway analysis (MetaboAnalyst)
Metabolic clusters of breast cancer in relation to gene- and protein expression subtypes. Tonje H. Haukaas, et al. Cancer Metab. 2016;4:12. PMC4922058, F4

Illustration of metabolic pathways reported to have altered gene and metabolite expression by integrated pathway analysis (MetaboAnalyst). a Result within “glycolysis/glutaminolysis” genes and metabolites differently expressed in metabolic cluster (Mc) Mc2 compared to Mc1. Adapted from KEGG ID: hsa00010. LDHB lactate dehydrogenase B; ADH1A/ADH1B/ADH1C alcohol dehydrogenase 1A/1B/1C; ALDH1A3: aldehyde dehydrogenase 1 family member A3; ALDH2 aldehyde dehydrogenase 2 family; ACSS1 acetate CoA ligase; TCA cycle trucarboxylic acid cycle. b Result within “glycerophospholipid metabolism” of genes and metabolites differently expressed in Mc1 compared to Mc2. Adapted from KEGG ID: hsa00564. CHKA choline kinase alpha; PCYT1A phosphate cytidylytransferase 1; CEPT1 choline/ethanolamine phosphotransferase 1; PLA2G5 phospholipase A2; LCAT lecithin-cholesterol acyltransferase; LPCAT2 lysophosphatidyl-choline acyltransferase; PC-PLD phospholipase D; Lyso-PLA1 lysophospholipase I; GPC-PDE glycerophos-phocholine phosphodiesterase; PLC phospholipase C; PLD1 phospholipidase D1; PPAP2A, PPAP2B phosphatidate phosphatase LPIN; AGPAT4 1-acylglycerol-3-phosphate O-acyltransferase

Automatic matches of the figure's words to Homo sapiens gene names (unchecked): ME1, LDHB, ALDH2, LPCAT2, LCAT, CHKA, AGPAT4
